Cannabinoid Signaling in Auditory Function and Development
Cannabinoid Signaling in Auditory Function and Development. Sumana Ghosh, et al. Front Mol Neurosci. 2021;14:678510. PMC8165240, F1

Biosynthesis and degradation of N-arachidonoyl ethanolamine (AEA) and 2-arachidonoyl glycerol (2AG). (A) In the canonical pathway for AEA synthesis and catabolism, an N-acetyl group is added to phosphatidyl ethanolamine (PE) to produce N-arachidonoyl PE, or NAPE, which is then converted to AEA by the enzyme NAPE-PLD. In a non-canonical pathway, NAPE can be hydrolyzed by PLC to produce pAEA, and subsequently dephosphorylated by PTPN22N to produce AEA. Alternatively, NAPE can be converted to lyso-NAPE by the catalytic activity of either ABHD4 or sPLA2, and subsequently, lyso-NAPE is hydrolyzed by ABHD4 and GDE-1 to produce AEA. AEA is hydrolyzed by fatty acid amide hydrolase (FAAH) to produce AA and NAA or, AEA can be oxidized by COX2 to produce prostamide F(2)α. (B) In the canonical biosynthesis pathway for 2AG, PIP2 is hydrolyzed by PLCβ to DAG which is subsequently hydrolyzed by DAGL to produce AG. In the non-canonical pathway, 2-ALPI is synthesized from either PIP2 or 2-API, which is subsequently hydrolyzed by lyso-PI-PLC to generate 2-AG. Degradation of 2AG occurs by hydrolysis by either MAGL or ABHD6 or ABHD12 to produce arachidonic acid and glycerol. Alternatively, 2AG can be oxidized by COX2 to generate to PGE2-G. Abbreviations: NAT, N-acetyltransferase; NAPE-PLD, N-acyl phosphatidylethanolamine-specific phospholipase D; PLC, Phospholipase C; PTPN22, Protein tyrosine phosphatase, non-receptor type 22 (lymphoid); ABHD4, α/β-Hydrolase domain containing 4; sPLA2, Secretory phospholipases A2; GDE-1, Glycerophosphodiester phosphodiesterase-1; FAAH, Fatty acid amide hydrolase; COX2, Cycloxygenase2; DAGL, Diacylglycerol lipase; Lyso-PI-PLC, Lyso phosphatidyl inositol phospholipase C; MAGL, Monoacylglycerol lipase; ABHD6, α/β-Hydrolase domain containing 6; ABHD12, α/β-Hydrolase domain containing 12.

Automatic matches of the figure's words to Homo sapiens gene names (unchecked): ABHD4, GDE1, PTPN22, FAAH, MT-CO2, DAGLA, DAGLB, ABHD6, ABHD12, F2
Automatic matches of the figure's words to Mus musculus gene names (unchecked): Abhd4, Gde1, Ptpn22, Faah, mt-Co2, Dagla, Daglb, Abhd6, Abhd12, F2
